Organism: Rattus norvegicus (Rat)

Sub-pathway: L-ascorbate from UDP-alpha-D-glucuronate
Step 3 of 4: Regucalcin, gene Rgn, UniProt Q03336, EC 3.1.1.17
  D-glucono-1,5-lactone + H2O = D-gluconate + H(+) [RHEA:10440] PMID:16585534
  Cofactors: Zn(2+), Mn(2+), Ca(2+), Mg(2+), Co(2+)
  Location: Cytoplasm
  Evidence for the pathway: experimental (PMID:16585534)
Step 4 of 4: L-gulonolactone oxidase, gene Gulo, UniProt P10867, EC 1.1.3.8
  L-gulono-1,4-lactone + O2 = L-ascorbate + H2O2 + H(+) [RHEA:32363]
  Cofactors: FAD
  Location: Microsome membrane; Single-pass membrane protein. Endoplasmic reticulum membrane; Single-pass membrane protein

Pathway: L-ascorbate biosynthesis via UDP-alpha-D-glucuronate pathway (cofactor biosynthesis) in Rattus norvegicus (Rat).
